Pathway figure: Diagram illustrates the role of SNPs in the BER and NER pathways during menstruation
Paper: Genetic Polymorphisms in Base Excision Repair (BER) and Nucleotide Excision Repair (NER) Pathways as Potential Biomarkers for Gynecological Cancers: A Comprehensive Literature Review. Magdalena Szatkowska, et al. Cancers (Basel). 2025 Jul;17(13). PMC12249323, F1
Possible Homo sapiens genes, matched automatically to the figure's text: IL6, IL1B, CXCL8, TNF, CXCL10, CXCL11, CXCL12, CXCL13, CXCL14, CXCL9, PF4, CXCL1, CXCL2, CXCL3, CXCL5, CXCL6, PPBP, BPIFA4P, NR1H2

Caption: The diagram illustrates the role of SNPs in the BER and NER pathways during menstruation. A decrease in estrogen and progesterone levels triggers the activation of immune system cells, which supports regenerative processes in the endometrium, including tissue and blood vessel reconstruction. Antioxidant deficiency leads to lipid peroxidation in cell membranes and protein damage, initiating a self-perpetuating mechanism known as the oxidative stress cycle. DNA damage resulting from oxidative stress can be repaired through DNA repair pathways such as BER or NER. The efficiency of these repair processes is dependent on the polymorphic variants of proteins involved in the DNA repair systems
